Paper: PMC6470053
Pathway figure: Nature and nurture: Confluence of pathway determinism with metabolic and chemical serendipity diversifies Monascus azaphilone pigments
